EC 3.2.1.96: mannosyl-glycoprotein endo-beta-N-acetylglucosaminidase (BRENDA) (part 4 of 5)
Reaction: Endohydrolysis of the N,N'-diacetylchitobiosyl unit in high-mannose glycopeptides and glycoproteins containing the -[Man(GlcNAc)2]Asn- structure. One N-acetyl-D-glucosamine residue remains attached to the protein; the rest of the oligosaccharide is released intact

Ling, Z.; Suits, M.D.; Bingham, R.J.; Bruce, N.C.; Davies, G.J.; Fairbanks, A.J.; Moir, J.W.; Taylor, E.J. The X-ray crystal structure of an Arthrobacter protophormiae endo-beta-N-acetylglucosaminidase reveals a (beta/alpha)8 catalytic domain, two ancillary domains and active site residues key for transglycosylation activity (2009), J. Mol. Biol., 389, 1-9.
Organisms: Glutamicibacter protophormiae
Protein: Q9ZB22
Reaction and mechanism: (Man)3(GlcNAc)2Asn + H2O = (Man)3GlcNAc + GlcNAc-Asn (active site structure, catalytic mechanism in which residue E173 acts as the catalytic acid/base for reaction via an oxazoline intermediate, overview)
Natural substrates and products: the enzyme is responsible for the hydrolysis of beta-1,4 linkage in the N,Ndiacetylchitobiose core of N-linked glycans. It also shows transglycosylation activity
Substrates and products: active site structure, catalytic mechanism in which residue E173 acts as the catalytic acid/base for reaction via an oxazoline intermediate, asparagine in the active centre is in a position likely to interact with the acetyl NH group. Three-dimensional structure of this important biocatalyst reveals that residues implicated in the enhancement of transglycosylation and synthetic capacity are proximal to the active centre, where they may act to favor binding of acceptor substrates
Variants: E173Q (site-directed mutagenesis, the mutant shows increased transglycosylation activity compared to the wild-type enzyme, three-dimensional structure determination and analysis, overview)
Subunits: the GH85 enzyme Endo-A displays a trimodular architecture in which a (betaalpha)8 catalytic domain occurs with two ancillary beta-sheet modules
Crystal structure: purifed recombinant wild-type enzyme and mutant E173Q in unlabeled or selenomethionine-labeled forms, 1:1 mixture of 42 mg/mL protein with a reservoir solution consisting of 0.35 M KSCN, 0.1 M 1,3-bis(tris(hydroxymethyl)methylamino)propane, pH 6.5, and 15% w/v PEG 3350, 30 days at 4 °C for the unlabeled, and 14 days at 18 °C for the SeM-labeled enzymes, X-ray diffraction and analysis at 1.8 A resolution, multiple-wavelength anomalous scattering methods, structure modelling, overview
Cloning: expression of wild-type and mutant enzymes in Escherichia coli strain BL21(DE3), and of selenomethionine-labeled enzymes in strain B834(DE3)
Names used: Endo-A; endo-beta-N-acetylglucosaminidase; the enzyme belongs to the glycoside hydrolase family 85, GH85

Chantret, I.; Fasseu, M.; Zaoui, K.; Le Bizec, C.; Yaye, H.S.; Dupre, T.; Moore, S.E. Identification of roles for peptide: N-glycanase and endo-beta-N-acetylglucosaminidase (Engase1p) during protein N-glycosylation in human HepG2 cells (2010), PLoS ONE, 5, e11734.
Organisms: Homo sapiens
Function: malfunction (Engase1p down regulation slows down free oligosaccharides bearing the di-N-acetylchitobiose to free oligosaccharides bearing a single N-acetylglucosamine conversion in Hep-G2 cells); physiological function (the enzyme (Engase1p)is necessary for efficient clearance of cytosolic free oligosaccharides into lysosomes. Engase1p trimming of free oligosaccharides bearing the di-N-acetylchitobiose is required for normal free oligosaccharides trafficking in HepG2 cells)
Localisation: cytosol
Source tissue: Hep-G2 cell
Cloning: expressed in Saccharomyces cerevisiae png1DELTA cells
Names used: endo-beta-N-acetylglucosaminidase; Engase1p

Abbott, D.W.; Boraston, A. Structural analysis of a putative family 32 carbohydrate-binding module from the Streptococcus pneumoniae enzyme EndoD (2011), Acta Crystallogr. Sect. F, 67, 429-433.
Organisms: Streptococcus pneumoniae
Protein: Endo D (Q93HW0)
Subunits: x * 183200, calculated from amino acid sequence
Molecular weight: 183200 Da (x * 183200, calculated from amino acid sequence)
Crystal structure: CBM32 (a family 32 carbohydrate-binding module of endo-beta-1,4-N-acetylglucosamidase), hanging drop vapor diffusion method, using 30% (w/v) PEG 4000, 0.2 M ammonium acetate and 0.1 M sodium citrate pH 6.5
Cloning: expressed in Escherichia coli B834 (DE3) cells
Purification: Ni2+-affinity resin column chromatography and Sephacryl S-200 gel filtration
Names used: CBM32 (family 32 carbohydrate-binding module of endo-beta-1,4-N-acetylglucosamidase EndoD); endo-beta-1,4-N-acetylglucosamidase; EndoD

Kimura, Y.; Takeoka, Y.; Inoue, M.; Maeda, M.; Fujiyama, K. Double-knockout of putative endo-beta-N-acetylglucosaminidase (ENGase) genes in Arabidopsis thaliana: loss of ENGase activity induced accumulation of high-mannose type free N-glycans bearing N,N-acetylchitobiosyl unit (2011), Biosci. Biotechnol. Biochem., 75, 1019-1021.
Organisms: Arabidopsis thaliana
Protein: ecotype Col-0
Function: malfunction (a double knockout mutant (At3g11040/At5g05460) showing no endo-beta-N-acetylglucosaminidase activity and no obvious morphological phenotype under standard conditions produces high-mannose type free N-glyans carrying the N,N'-acetylchitobiosyl unit that is produced by peptide:N-glycanase)
Source tissue: leaf; stem
Names used: endo-beta-N-acetylglucosaminidase; ENGase

Tomabechi, Y.; Odate, Y.; Izumi, R.; Haneda, K.; Inazu, T. Acceptor specificity in the transglycosylation reaction using Endo-M (2010), Carbohydr. Res., 345, 2458-2463.
Organisms: Mucor hiemalis
Substrates and products: (2S)-3-(benzyloxy)butane-1,2,4-triol + sialylglycopeptide -> ? (transglycosylation); 1,3-di-O-benzyl-D-erythritol + sialylglycopeptide -> ? (transglycosylation); 9H-fluoren-9-ylmethyl [(3R)-1,3-dihydroxybutan-2-yl]carbamate + H2O -> ? (transglycosylation); the enzyme catalyzes the hydrolysis of the beta-(1->4)-glycosidic linkage between the N,N'-diacetylchitobiose moiety of N-glycans; Nalpha-9-fluorenylmethoxycarbonyl-Nbeta-3-hydroxymetyl-4-hydroxy-cyclohexyl-L-asparagine + sialylglycopeptide -> ? (transglycosylation)
Names used: endo-beta-N-acetylglucosaminidase; endo-M; ENGase

Segu, Z.M.; Hussein, A.; Novotny, M.V.; Mechref, Y. Assigning N-glycosylation sites of glycoproteins using LC/MSMS in conjunction with endo-M/exoglycosidase mixture (2010), J. Proteome Res., 9, 3598-3607.
Organisms: Mucor hiemalis
Substrates and products: alpha1-acid glycoprotein + H2O -> ?; fetuin + H2O -> ?; haptoglobin + H2O -> ?; beta-N-acetylglucosaminidase is an endoglycosidase capable of hydrolyzing N,N'-diacetylchitobiose moiety in N-linked oligosaccharides bound to the asparagine amino acid residue in various glycoproteins; the enzyme is inactive in the presence of core fucose residue N149 and N153 linked to the reducing-end N-acetylglucosamine residue
Names used: beta-N-acetylglucosaminidase; endo-beta-GlcNAc-ase; endo-M

Fischl, R.M.; Stadlmann, J.; Grass, J.; Altmann, F.; Leonard, R. The two endo-beta-N-acetylglucosaminidase genes from Arabidopsis thaliana encode cytoplasmic enzymes controlling free N-glycan levels (2011), Plant Mol. Biol., 77, 275-284.
Organisms: Arabidopsis thaliana
Protein: ecotype Col-0
Substrates and products: glycosylated ascorbate oxidase + H2O -> ?; glycosylated human apo-transferrin + H2O -> ?; glycosylated mAb 2G12 + H2O -> ?; glycosylated type VI-A horseraddish peroxidase + H2O -> ?; lectin + H2O -> ?; ribonuclease B + H2O -> ?
Localisation: cytoplasm
Source tissue: flower; leaf (in adult leaves the predominance of isoform ENGase85A accounts for 80% of the total activity); leaflet; no enzyme activity is detected in siliques; root; rootlet (highest activity in rootlets); stem (isoform ENGase85A only)
pH optimum: 6.5 (isoform ENGase85A); 7 (isoform ENGase85B)
Cloning: expressed in Escherichia coli BL21(DE3) cells
Purification: Ni-NTA column chromatography
Names used: endo-beta-N-acetylglucosaminidase; ENGase85A (isoform); ENGase85B (isoform)

Frisch, E.; Schwedler, C.; Kaup, M.; Iona Braicu, E.; Groene, J.; Lauscher, J.C.; Sehouli, J.; Zimmermann, M.; Tauber, R.; Berger, M.; Blanchard, V. Endo-beta-N-acetylglucosaminidase H de-N-glycosylation in a domestic microwave oven: application to biomarker discovery (2013), Anal. Biochem., 433, 65-69.
Organisms: Streptomyces plicatus
Substrates and products: the enzyme cleaves high-mannose and hybrid-type N-glycans between the first two GlcNAc residues at the reducing end; N-glycosylated human serum + H2O -> Man5GlcNAc + ? (product: main product); N-glycosylated RNase B + H2O -> Man5GlcNAc + ? (product: main product)
Cloning: expressed in Escherichia coli BL21(DE3) cells
Names used: Endo H; endo-beta-N-acetylglucosaminidase H

Mitsudome, T.; Xu, J.; Nagata, Y.; Masuda, A.; Iiyama, K.; Morokuma, D.; Li, Z.; Mon, H.; Lee, J.M.; Kusakabe, T. Expression, purification, and characterization of endo-beta-N-acetylglucosaminidase H using baculovirus-mediated silkworm protein expression system (2014), Appl. Biochem. Biotechnol., 172, 3978-3988.
Organisms: Streptomyces plicatus
Substrates and products: the enzyme hydrolyzes GlcNAcbeta1->4GlcNAc linkage of high mannose and hybrid type glycans and cannot cleave the linkage of complex type glycans; N-glycosylated RNase B + H2O -> ? (the enzyme cleaves within the chitobiose core of high-mannose oligosaccharides from RNase B); N-glycosylated silkworm hemolymph glycoproteins + H2O -> ?; N-glycosylated storage protein 2 + H2O -> ?
Subunits: x * 33000, SDS-PAGE; x * 32900, calculated from amino acid sequence
Molecular weight: 32900 Da (x * 32900, calculated from amino acid sequence); 33000 Da (x * 33000, SDS-PAGE)
pH range: 4-7 (the enzymatic activity of the recombinant enzyme is retained at pH 4.0-7.0)
Temperature optimum: 27-47 °C (the enzymatic activity of the recombinant enzyme is retained at 27-47°C)
Cloning: expressed in a silkworm-baculovirus expression system
Purification: nickel affinity column chromatography and StrepTrap column chromatography
Names used: Endo H; endo-beta-N-acetylglucosaminidase H

Sjoegren, J.; Struwe, W.B.; Cosgrave, E.F.; Rudd, P.M.; Stervander, M.; Allhorn, M.; Hollands, A.; Nizet, V.; Collin, M. EndoS2 is a unique and conserved enzyme of serotype M49 group A Streptococcus that hydrolyses N-linked glycans on IgG and alpha1-acid glycoprotein (2013), Biochem. J., 455, 107-118.
Organisms: Streptococcus pyogenes
Protein: endoS2 (T1WGN1) (serotype M49)
Substrates and products: no activity with N-glycosylated macroglobulin, N-glycosylated ovalbumin, N-glycosylated lactoferrin, N-glycosylated RNase B, and N-glycosylated fetuin; N-glycosylated immunglobuline G + H2O -> ? (the enzyme hydrolyses the N-linked glycan on the heavy chain of immunglobuline G); N-glycosylated orosomucoid + H2O -> ? (the enzyme cleaves only biantennary and sialylated structures of orosomucoid)
Variants: E186L (inactive)
Cloning: expressed in Escherichia coli BL21 pLysS cells
Purification: glutathione-Sepharose 4B column chromatography
Names used: endo-beta-N-acetylglucosaminidase; EndoS2

Pandey, J.; Khan, F.; Mahajan, V.; Pant, M.; Jain, R.K.; Pandey, G. Evidence for vital role of endo-beta-N-acetylglucosaminidase in the resistance of Arthrobacter protophormiae RKJ100 towards elevated concentrations of o-nitrobenzoate (2014), Extremophiles, 18, 491-500.
Organisms: Glutamicibacter protophormiae, Glutamicibacter protophormiae RKJ100
Function: physiological function (Arthrobacter protophormiae strain RKJ100 employs the enzyme as an important component in osmotic shock response for resisting extreme concentrations of o-nitrobenzoate) [Glutamicibacter protophormiae]
Names used: endo-beta-N-acetylglucosaminidase [Glutamicibacter protophormiae]; ENGase [Glutamicibacter protophormiae]

Maeda, M.; Kimura, Y. Structural features of free N-glycans occurring in plants and functional features of de-N-glycosylation enzymes, ENGase, and PNGase: the presence of unusual plant complex type N-glycans (2014), Front. Plant Sci., 5, 429.
Organisms: Arabidopsis thaliana
Substrates and products: the enzyme hydrolyzes the glycosidic linkage in the N-acetylchitobiosyl unit to form the GN1 type free N-glycans with only one GlcNAc residue at the reducing end. The enzyme shows strong activity against high-mannose type N-glycans having Manalpha(1->2)Manalpha(1->3)Manbeta1-unit, but no activity against plant complex and truncated structures having GlcNAcbeta(1->4)(Fucalpha(1->3))GlcNAc-unit at their reducing ends
Function: metabolism (the enzyme is involved in the degradation mechanism of misfolded glycoproteins carrying exclusively high-mannose type N-glycans in the cytosol)
Localisation: cytosol
Subunits: x * about 70000, SDS-PAGE
pH optimum: 6.5 (around pH 6.5)
Names used: endo-beta-N-acetylglucosaminidase; ENGase

Murakami, S.; Takaoka, Y.; Ashida, H.; Yamamoto, K.; Narimatsu, H.; Chiba, Y. Identification and characterization of endo-beta-N-acetylglucosaminidase from methylotrophic yeast Ogataea minuta (2013), Glycobiology, 23, 736-744.
Organisms: Ogataea minuta
Protein: R4WHQ8
Substrates and products: 9-fluorenylmethyloxycarbonyl-labeled asparagine-linked agalactobiantennary oligosaccharide + 4-nitrophenyl-beta-D-glucopyranoside -> ? (transglycosylation activity); 9-fluorenylmethyloxycarbonyl-labeled asparagine-linked agalactobiantennary oligosaccharide + H2O -> 9-fluorenylmethyloxycarbonyl-labeled asparagine-linked N-acetylglucosamine (GlcNAc) + ?; the enzyme exhibits hydrolytic activity for high-mannose, hybrid, biantennary and (2,6)-branched triantennary N-linked oligosaccharides, but not for tetraantennary, (2,4)-branched triantennary, bisecting N-acetylglucosamine structure and core-fucosylated biantennary N-linked oligosaccharides. The enzyme shows almost the same relative activity for both biantennary (37%) and (2,6)-triantennary oligosaccharides (35%), and also for both hybrid (10.6%) and asialo biantennary (8.3%) oligosaccharides; N-glycosylated RNase B + H2O -> ?; N-glycosylated transferrin + H2O -> ?
Inhibitors (-): Cu2+; Fe2+; not inhibited by EDTA or EGTA; Zn2+
KM: 5.54 mM for 9-fluorenylmethyloxycarbonyl-labeled asparagine-linked agalactobiantennary oligosaccharide (at pH 5.5 and 50°C)
kcat: 5.91 s-1 for 9-fluorenylmethyloxycarbonyl-labeled asparagine-linked agalactobiantennary oligosaccharide (at pH 5.5 and 50°C)
Subunits: x * 91000, SDS-PAGE; x * 87398, calculated from amino acid sequence
Molecular weight: 87398 Da (x * 87398, calculated from amino acid sequence); 91000 Da (x * 91000, SDS-PAGE)
pH optimum: 5.5
pH range: 4.5-8 (the activity is decreased less than 20% at pH 4.5 or 8.0)
Temperature optimum: 50 °C
pI: 5.6 (calculated from amino acid sequence)
Storage: -20°C, 10% (v/v) glycerol solution at pH 7.4, 5 months, almost 100% of the activity is retained
Cloning: expressed in Ogataea minuta
Purification: HisTrap HP affinity column chromatography
Names used: endo-beta-N-acetylglucosaminidase; ENGase

Fan, S.; Huang, W.; Wang, L. Remarkable transglycosylation activity of glycosynthase mutants of Endo-D, an endo-beta-N-acetylglucosaminidase from Streptococcus pneumoniae (2012), J. Biol. Chem., 287, 11272-11281.
Organisms: Streptococcus pneumoniae
Protein: Endo D (Q93HW0)
Substrates and products: Man3GlcNAc-oxazoline + Fmoc-Asn(Fucalpha(1->6)GlcNAc)-OH -> ?; Man3GlcNAc-oxazoline + Fmoc-Asn(GlcNAc)-OH -> ?; the enzyme also possesses transglycosylation activity with sugar oxazoline as the donor substrate, but the transglycosylation yield is low due to enzymatic hydrolysis of the donor substrate and the product. The enzyme favors nonfucosylated GlcNAc acceptor for transglycosylation; N-glycosylated immunglobuline G + H2O -> ? (the enzyme prefers core-fucosylated N-glycan for hydrolysis)
KM: 0.5 mM for Man3GlcNAc-oxazoline (mutant enzyme N322Q, with Fmoc-Asn(Fucalpha1,6GlcNAc)-OH as acceptor, at pH 7.5 and 30°C); 0.67 mM for Man3GlcNAc-oxazoline (mutant enzyme N322A, with Fmoc-Asn(Fucalpha1,6GlcNAc)-OH as acceptor, at pH 7.5 and 30°C); 0.73 mM for Fmoc-Asn(GlcNAc)-OH (mutant enzyme N322Q, at pH 7.5 and 30°C); 5.22 mM for Fmoc-Asn(GlcNAc)-OH (mutant enzyme N322A, at pH 7.5 and 30°C); 8.51 mM for Fmoc-Asn(Fucalpha(1->6)GlcNAc)-OH (mutant enzyme N322A, at pH 7.5 and 30°C); 18.51 mM for Fmoc-Asn(Fucalpha(1->6)GlcNAc)-OH (mutant enzyme N322Q, at pH 7.5 and 30°C)
kcat: 0.21 s-1 for Man3GlcNAc-oxazoline (mutant enzyme N322A, with Fmoc-Asn(Fucalpha1,6GlcNAc)-OH as acceptor, at pH 7.5 and 30°C); 0.24 s-1 for Fmoc-Asn(Fucalpha(1->6)GlcNAc)-OH (mutant enzyme N322A, at pH 7.5 and 30°C); 0.5 s-1 for Fmoc-Asn(GlcNAc)-OH (mutant enzyme N322A, at pH 7.5 and 30°C); 6.37 s-1 for Fmoc-Asn(GlcNAc)-OH (mutant enzyme N322Q, at pH 7.5 and 30°C); 10.17 s-1 for Man3GlcNAc-oxazoline (mutant enzyme N322Q, with Fmoc-Asn(Fucalpha1,6GlcNAc)-OH as acceptor, at pH 7.5 and 30°C); 14.32 s-1 for Fmoc-Asn(Fucalpha(1->6)GlcNAc)-OH (mutant enzyme N322Q, at pH 7.5 and 30°C)
kcat/KM: 0.0286 mM-1 s-1 for Fmoc-Asn(Fucalpha(1->6)GlcNAc)-OH (mutant enzyme N322A, at pH 7.5 and 30°C); 0.096 mM-1 s-1 for Fmoc-Asn(GlcNAc)-OH (mutant enzyme N322A, at pH 7.5 and 30°C); 0.31 mM-1 s-1 for Man3GlcNAc-oxazoline (mutant enzyme N322A, with Fmoc-Asn(Fucalpha1,6GlcNAc)-OH as acceptor, at pH 7.5 and 30°C); 0.77 mM-1 s-1 for Fmoc-Asn(Fucalpha(1->6)GlcNAc)-OH (mutant enzyme N322Q, at pH 7.5 and 30°C); 8.7 mM-1 s-1 for Fmoc-Asn(GlcNAc)-OH (mutant enzyme N322Q, at pH 7.5 and 30°C); 20.4 mM-1 s-1 for Man3GlcNAc-oxazoline (mutant enzyme N322Q, with Fmoc-Asn(Fucalpha1,6GlcNAc)-OH as acceptor, at pH 7.5 and 30°C)
Variants: H371W (the mutant shows increased hydrolytic activity compared to the wild type); N322A (the mutant demonstrates no product hydrolysis activity); N322A (the mutant demonstrates remarkable transglycosylation activity with no product hydrolysis activity, having much higher catalytic efficiency for glycosylating the nonfucosylated GlcNAc acceptor); N322Q (the mutant demonstrates remarkable transglycosylation activity with only marginal hydrolysis activity, having much higher catalytic efficiency for glycosylating the nonfucosylated GlcNAc acceptor); Y360F (the mutant shows slightly reduced hydrolytic activity compared to the wild type)
Subunits: x * 100000, SDS-PAGE; x * 102000, calculated from amino acid sequence
Molecular weight: 100000 Da (x * 100000, SDS-PAGE); 102000 Da (x * 102000, calculated from amino acid sequence)
Cloning: expressed in Escherichia coli BL21(DE3) cells
Purification: Ni2+-immobilized HisTrap column chromatography
Names used: endo-beta-N-acetylglucosaminidase; Endo-D

Gerlach, J.Q.; Kilcoyne, M.; Farrell, M.P.; Kane, M.; Joshi, L. Differential release of high mannose structural isoforms by fungal and bacterial endo-beta-N-acetylglucosaminidases (2012), Mol. Biosyst., 8, 1472-1481.
Organisms: Trichoderma viride
Substrates and products: the enzyme does not hydrolyze fucosylated, hybrid, complex type or bisecting N-acetylglucosamine-containing structures from bovine fetuin, ovalbumin and immunglobuline G; N-glycosylated ovalbumin + H2O -> ?; N-glycosylated RNase B + H2O -> ? (product: the series Man5GlcNAc-Man9GlcNAc is released by the enzyme, but not Man5GlcNAc2-Man9GlcNAc2 thus corroborating endo activity); N-glycosylated yeast invertase + H2O -> ?
Subunits: x * 35000, SDS-PAGE
Molecular weight: 35000 Da (x * 35000, SDS-PAGE)
Purification: Mono Q column chromatography and Superdex 200 gel filtration
Names used: endo; endo-beta-N-acetylglucosaminidase; ENGase

Garrido, D.; Nwosu, C.; Ruiz-Moyano, S.; Aldredge, D.; German, J.B.; Lebrilla, C.B.; Mills, D.A. Endo-beta-N-acetylglucosaminidases from infant gut-associated bifidobacteria release complex N-glycans from human milk glycoproteins (2012), Mol. Cell. Proteomics, 11, 775-785.
Organisms: Bifidobacterium longum subsp. infantis, Bifidobacterium longum subsp. infantis ATCC 15697, Bifidobacterium longum subsp. infantis SC142, Bifidobacterium longum subsp. Longum
Substrates and products: the enzyme is active toward all major types of N-linked glycans found in glycosylated proteins. Its activity is not affected by core fucosylation or extensive fucosylation, antenna number, or sialylation. Extensive N-deglycosylation of whole breast milk is also observed after coincubation with this enzyme [Bifidobacterium longum subsp. infantis, Bifidobacterium longum subsp. infantis SC142, Bifidobacterium longum subsp. infantis ATCC 15697]; N-glycosylated bovine lactoferrin + H2O -> ? [Bifidobacterium longum subsp. infantis, Bifidobacterium longum subsp. Longum, Bifidobacterium longum subsp. infantis SC142, Bifidobacterium longum subsp. infantis ATCC 15697]; N-glycosylated bovine lactoferrin + H2O -> ? (highest activity) [Bifidobacterium longum subsp. infantis, Bifidobacterium longum subsp. infantis SC142, Bifidobacterium longum subsp. infantis ATCC 15697]; N-glycosylated bovine serum albumin + H2O -> ? [Bifidobacterium longum subsp. infantis, Bifidobacterium longum subsp. Longum, Bifidobacterium longum subsp. infantis SC142, Bifidobacterium longum subsp. infantis ATCC 15697]; N-glycosylated bovine serum albumin + H2O -> ? (lowest activity) [Bifidobacterium longum subsp. infantis]; N-glycosylated human lactoferrin + H2O -> ? [Bifidobacterium longum subsp. infantis, Bifidobacterium longum subsp. Longum]; N-glycosylated immunoglobulin A + H2O -> ? [Bifidobacterium longum subsp. infantis, Bifidobacterium longum subsp. Longum]; N-glycosylated immunoglobulin G + H2O -> ? [Bifidobacterium longum subsp. infantis, Bifidobacterium longum subsp. Longum, Bifidobacterium longum subsp. infantis SC142, Bifidobacterium longum subsp. infantis ATCC 15697]; N-glycosylated RNase B + H2O -> ? [Bifidobacterium longum subsp. infantis, Bifidobacterium longum subsp. Longum]; N-glycosylated RNase B + H2O -> ? (second highest activity) [Bifidobacterium longum subsp. infantis]
Variants: D184N (the mutated enzyme specifically binds to the core of N-glycans, Man3GlcNAc2) [Bifidobacterium longum subsp. infantis]; D184N b1 (the mutated enzyme specifically binds to the core of N-glycans, Man3GlcNAc2) [Bifidobacterium longum subsp. Longum]
Subunits: x * 47000, isoform EndoBI-1, calculated from amino acid sequence [Bifidobacterium longum subsp. infantis]; x * 53000, isoform EndoBI-2, calculated from amino acid sequence [Bifidobacterium longum subsp. infantis]; x * 98000, calculated from amino acid sequence [Bifidobacterium longum subsp. Longum]
Molecular weight: 47000 Da (x * 47000, isoform EndoBI-1, calculated from amino acid sequence) [Bifidobacterium longum subsp. infantis]; 53000 Da (x * 53000, isoform EndoBI-2, calculated from amino acid sequence) [Bifidobacterium longum subsp. infantis]; 98000 Da (x * 98000, calculated from amino acid sequence) [Bifidobacterium longum subsp. Longum]
pH optimum: 5 [Bifidobacterium longum subsp. infantis, Bifidobacterium longum subsp. Longum]
Temperature optimum: 30-45 °C [Bifidobacterium longum subsp. infantis, Bifidobacterium longum subsp. Longum]
Thermal stability: 95 °C (the enzymatic activity of isoform EndoBI-1 is not significantly impaired by incubation at 95 °C for 1 or 5 min) [Bifidobacterium longum subsp. infantis]; 95 °C (the enzymatic activity of isoform EndoBI-2 is not significantly impaired by incubation at 95°C for 1 or 5 min) [Bifidobacterium longum subsp. infantis]; 95 °C (the enzymatic activity of the enzyme is significantly impaired by incubation at 95 °C for 1 or 5 min) [Bifidobacterium longum subsp. Longum]
Names used: endo-beta-N-acetylglucosaminidase [Bifidobacterium longum subsp. infantis, Bifidobacterium longum subsp. Longum]; EndoBB [Bifidobacterium longum subsp. Longum]; EndoBI-1 (isoform) [Bifidobacterium longum subsp. infantis]; EndoBI-2 (isoform) [Bifidobacterium longum subsp. infantis]

Tomabechi, Y.; Squire, M.A.; Fairbanks, A.J. Endo-beta-N-acetylglucosaminidase catalysed glycosylation: tolerance of enzymes to structural variation of the glycosyl amino acid acceptor (2014), Org. Biomol. Chem., 12, 942-955.
Organisms: Mucor hiemalis, Streptococcus pneumoniae
Substrates and products: GlcNAcAsn + H2O -> N-acetyl-D-glucosamine + L-asparagine [Streptococcus pneumoniae, Mucor hiemalis]; N4-(2-acetamido-3-O-benzyl-2-deoxy-beta-D-glucopyranosyl)-N2-(9-fluorenylmethoxycarbonyl)asparagine + H2O -> ? [Streptococcus pneumoniae, Mucor hiemalis]; N4-(2-acetamido-4-O-benzyl-2-deoxy-beta-D-glucopyranosyl)-N2-(9-fluorenylmethoxycarbonyl)-L-asparagine + H2O -> ? [Streptococcus pneumoniae, Mucor hiemalis]; N4-(2-acetamido-6-O-benzyl-2-deoxy-beta-D-glucopyranosyl)-N2-(9-fluorenylmethoxycarbonyl)-L-asparagine + H2O -> ? [Streptococcus pneumoniae, Mucor hiemalis]; N4-(alpha-L-fucopyranosyl-(1 ->3)-2-acetamido-2-deoxy-beta-D-glucopyranosyl)-N2-(9-fluorenylmethoxycarbonyl)-L-asparagine + H2O -> ? [Streptococcus pneumoniae, Mucor hiemalis]
Names used: Endo D [Streptococcus pneumoniae]; Endo M [Mucor hiemalis]; endo-beta-N-acetylglucosaminidase [Streptococcus pneumoniae, Mucor hiemalis]; endohexosaminidase [Streptococcus pneumoniae, Mucor hiemalis]; ENGase [Streptococcus pneumoniae, Mucor hiemalis]

Sukprasirt, P.; Wititsuwannakul, R. A chitinolytic endochitinase and beta-N-acetylglucosaminidase-based system from Hevea latex in generating N-acetylglucosamine from chitin (2014), Phytochemistry, 104, 5-11.
Organisms: Hevea brasiliensis
Substrates and products: 4-methylumbelliferyl N,N',N''-triacetyl-beta-D-glucosaminide + H2O -> 4-methylumbelliferone + N,N',N''-triacetyl-beta-D-glucosaminide
KM: 0.0204 mM for 4-methylumbelliferyl N,N',N''-triacetyl-beta-D-glucosaminide (at pH 5.0 and 37°C)
Source tissue: latex
Subunits: x * 100000, SDS-PAGE
Molecular weight: 100000 Da (x * 100000, SDS-PAGE)
pH optimum: 6
Temperature optimum: 50 °C
pH stability: 4-8
Thermal stability: 30-45 °C
Purification: DEAE-cellulose column chromatography and Sephadex G-200 gel filtration
Names used: beta-N-acetylglucosaminidase; NAGase

Garbe, J.; Sjoegren, J.; Cosgrave, E.F.; Struwe, W.B.; Bober, M.; Olin, A.I.; Rudd, P.M.; Collin, M. EndoE from Enterococcus faecalis hydrolyzes the glycans of the biofilm inhibiting protein lactoferrin and mediates growth (2014), PLoS ONE, 9, e91035.
Organisms: Enterococcus faecalis, Enterococcus faecalis OG1RF
Natural substrates and products: N-glycosylated immunoglobulin G + H2O -> ? [Enterococcus faecalis, Enterococcus faecalis OG1RF]; N-glycosylated lactoferrin + H2O -> ? [Enterococcus faecalis, Enterococcus faecalis OG1RF]
Function: physiological function (endo-beta-N-acetylglucosaminidase EndoE from Enterococcus faecalis hydrolyzes the glycans of the biofilm inhibiting protein lactoferrin and mediates growth) [Enterococcus faecalis]
Variants: E186Q (the mutant has an active beta domain but inactive alpha domain and shows no activity with lactoferrin) [Enterococcus faecalis]; E662Q (the mutant has N active alpha domain but inactive beta domain and shows activity towards lactoferrin) [Enterococcus faecalis]
Names used: endo-beta-N-acetylglucosaminidase [Enterococcus faecalis]; endoE [Enterococcus faecalis]

Karav, S.; Bell, J.; Parc, A.; Liu, Y.; Mills, D.; Block, D.; Barile, D. Characterizing the release of bioactive N-glycans from dairy products by a novel endo-beta-N-acetylglucosaminidase (2015), Biotechnol. Prog., 31, 1331-1339 .
Organisms: Bifidobacterium longum subsp. infantis, Bifidobacterium longum subsp. infantis ATCC 15697
Protein: Blon_2468 (B7GPC7) [Bifidobacterium longum subsp. infantis, Bifidobacterium longum subsp. infantis ATCC 15697]
Natural substrates and products: the enzyme that cleaves N-N'-diacetyl chitobiose moieties found in the N-glycan core of high mannose, hybrid, and complex N-glycans. These conjugated N-glycans as a prebiotic source stimulates the growth of a key infant gut microbe, Bifidobacterium longum subsp. infantis [Bifidobacterium longum subsp. infantis, Bifidobacterium longum subsp. infantis ATCC 15697]
Substrates and products: bovine colostrum whey glycoproteins + H2O -> ? [Bifidobacterium longum subsp. infantis, Bifidobacterium longum subsp. infantis ATCC 15697]; bovine lactoferrin + H2O -> ? [Bifidobacterium longum subsp. infantis, Bifidobacterium longum subsp. infantis ATCC 15697]; the enzyme that cleaves N-N'-diacetyl chitobiose moieties found in the N-glycan core of high mannose, hybrid, and complex N-glycans [Bifidobacterium longum subsp. infantis, Bifidobacterium longum subsp. infantis ATCC 15697]; ribonuclease B + H2O -> ? [Bifidobacterium longum subsp. infantis, Bifidobacterium longum subsp. infantis ATCC 15697]
Application: food industry (the enzyme can be used in dairy industry to efficiently release N-glycans from milk proteins) [Bifidobacterium longum subsp. infantis]
Names used: endo-beta-N-acetylglucosaminidase [Bifidobacterium longum subsp. infantis]; EndoBI-1 [Bifidobacterium longum subsp. infantis]

Ishii, N.; Ogiwara, K.; Sano, K.; Kumada, J.; Yamamoto, K.; Matsuzaki, Y.; Matsuo, I. Specificity of donor structures for endo-beta-N-acetylglucosaminidase-catalyzed transglycosylation reactions (2018), ChemBioChem, 19, 136-141 .
Organisms: Mucor hiemalis
Protein: endom (Q9C1S6)
Substrates and products: transglycosylation reaction is investigated by using chemically modified donors
Names used: endo-M

Karav, S.; Parc, A.L.; de Moura Bell, J.M.; Rouquie, C.; Mills, D.A.; Barile, D.; Block, D.E. Kinetic characterization of a novel endo-beta-N-acetylglucosaminidase on concentrated bovine colostrum whey to release bioactive glycans (2015), Enzyme Microb. Technol., 77, 46-53 .
Organisms: Bifidobacterium longum subsp. infantis, Bifidobacterium longum subsp. infantis ATCC 15697
Protein: Blon_2468 (B7GPC7) [Bifidobacterium longum subsp. infantis, Bifidobacterium longum subsp. infantis ATCC 15697]
Substrates and products: bovine colostrum whey glycoproteins + H2O -> ? [Bifidobacterium longum subsp. infantis, Bifidobacterium longum subsp. infantis ATCC 15697]; bovine lactoferrin + H2O -> ? [Bifidobacterium longum subsp. infantis, Bifidobacterium longum subsp. infantis ATCC 15697]; the enzyme cleaves the N-N'-diacetyl chitobiose moiety found in the N-glycan core of high mannose, hybrid and complex N-glycans. EndoBI-1 can facilitate large-scale release of complex, bioactive glycans from a variety of glycoprotein substrates [Bifidobacterium longum subsp. infantis, Bifidobacterium longum subsp. infantis ATCC 15697]; ribonuclease B + H2O -> ? [Bifidobacterium longum subsp. infantis, Bifidobacterium longum subsp. infantis ATCC 15697]
KM: for bovine colostrum whey glycoproteins (Km: 0.90 mg/ml, 37°C, pH 5.0) [Bifidobacterium longum subsp. infantis]; 0.25 mM for ribonuclease B (37°C, pH 5.0) [Bifidobacterium longum subsp. infantis]; 0.43 mM for bovine lactoferrin (37°C, pH 5.0) [Bifidobacterium longum subsp. infantis]
pH optimum: 5 (assay at) [Bifidobacterium longum subsp. infantis]
Temperature optimum: 37 °C (assay at) [Bifidobacterium longum subsp. infantis]
Names used: endo-beta-N-acetylglucosaminidase [Bifidobacterium longum subsp. infantis]; EndoBI-1 [Bifidobacterium longum subsp. infantis]

Masuda, A.; Xu, J.; Mitsudome, T.; Morokuma, D.; Mon, H.; Banno, Y.; Kusakabe, T.; Lee, J. Improvement of endo-beta-N-acetylglucosaminidase H production using silkworm-baculovirus protein expression system (2015), J. Asia Pac. Entomol., 18, 175-180 .
Organisms: Streptomyces plicatus
Protein: P04067
Substrates and products: ribonuclease B + H2O -> ? (the enzyme catalyzes cleavage between the GlcNAc residues of the chitobiose core of N-linked glycans, leaving one GlcNAc residues attached to asparagine. Endo H cleaves high mannose and hybrid, but not complex, N-linked oligosaccharides on glycoproteins)
Cloning: silkworm-baculovirus expression system
Purification: the non-secreted form of Endo H without a signal peptide is expressed and purified from silkworm fat body
Names used: Endo H; endo-beta-N-acetylglucosaminidase H

Harada, Y.; Huang, C.; Yamaki, S.; Dohmae, N.; Suzuki, T. Non-lysosomal degradation of singly phosphorylated oligosaccharides initiated by the action of a cytosolic endo-beta-N-acetylglucosaminidase (2016), J. Biol. Chem., 291, 8048-8058 .
Organisms: Mus musculus
Protein: Engase (Q8BX80)
Substrates and products: phosphorylated oligosaccharide + H2O -> ? (presence of an alpha1,2-linked mannose residue facilitates the hydrolysis of phosphorylated oligosaccharides. The enzyme efficiently hydrolyzes phosphorylated oligosaccharides that are larger than Man4GlcNAc2-P, generating GlcNAc-1-P and neutral Gn1-type free oligosaccharides. It preferentially hydrolyzes phosphorylated oligosaccharides carrying the Manalpha1,2Manalpha1,3(Manalpha1,6)Manbeta1,4GlcNAcbeta1,4GlcNAc structure)
Localisation: cytosol
Source tissue: embryonic fibroblast
Names used: endo-beta-N-acetylglucosaminidase; ENGase